Automatic matches of the figure's words to Homo sapiens gene names (unchecked): IFNA1, TYK2, JAK1, STAT2, TLR3, MAVS, IRF3, MPC1

Caption: Beneficial effects of immunobiotics on the antiviral innate immune response against rotavirus in bovine intestinal epithelial (BIE) cells. Rotavirus doublestranded genomic RNA activates toll-like receptor 3 (TLR3), retinoic acid inducible gene-I (RIG-I), and melanoma differentiation-associated gene-5 (MDA-5), which are pattern recognition receptors (PRRs) expressed in IECs. Cellular signaling cascades mediated by interferon (IFN) regulatory factor-3 (IRF3) upregulate the expression of type I (IFN-α, IFN-β), and type III (IFNλ1, IFNλ2/3) IFN, which in turn induces the synthesis of IFN-stimulated genes with antiviral activities including: myxovirus resistance 1 IFN-inducible protein (Mx1), MxA, ribonuclease L (RNaseL), 2′-5′-oligoadenylate synthetase (OAS), and protein kinase R (PKR). Antiviral PRRs also activate nuclear factor κB (NF-κB) pathway and induce the secretion of proinflammatory cytokines and chemokines including: interleukin 6 (IL-6), IL-8, monocyte chemotactic protein 1 (MCP-1/CCL2), and IFN gamma-induced protein 10 (IP-10/CXCL10). Preventive treatment of BIE cells with immunobiotics increase the activation of IRF3, improve the production of the antiviral factors and differentially regulate the expression of inflammatory mediators.
Paper: Immunobiotics for the Bovine Host: Their Interaction with Intestinal Epithelial Cells and Their Effect on Antiviral Immunity. Julio Villena, et al. Front Immunol. 2018;9:326. PMC5863502, Figure 2
Pathway figure: Beneficial effects of immunobiotics on the antiviral innate immune response against rotavirus in bovine intestinal epithelial (BIE) cells
